MNXR179759: cytochrome P450 75A5 / flavonoid 3'-monooxygenase / flavonoid 3'-hydroxylase (F3'H) (F3'5'H) (TT7)

Reaction: (S)-eriodictyol (MNXM1326) + NADP(+) (MNXM5) + H2O (WATER) = Naringenin (MNXM512071) + O2 (MNXM735438) + NADPH (MNXM738702)
Not balanced or not checked.
Compounds:
- (S)-eriodictyol (MNXM1326; chebi:28412), C15H12O6, charge 0, SMILES O=C1C[C@@H](C2=CC(O)=C(O)C=C2)OC2=C1C(O)=CC(O)=C2
- NADP(+) (MNXM5; chebi:58349), C21H25N7O17P3, charge -3, SMILES NC(=O)C1=CC=C[N+]([C@@H]2O[C@H](COP(=O)([O-])OP(=O)([O-])OC[C@H]3O[C@@H](N4C=NC5=C4N=CN=C5N)[C@H](OP(=O)([O-])[O-])[C@@H]3O)[C@@H](O)[C@H]2O)=C1
- H2O (WATER; mnx:WATER), H2O, charge 0, SMILES [H]O[H]
- Naringenin (MNXM512071; seedM:cpd29845)
- O2 (MNXM735438; chebi:15379), O2, charge 0, SMILES O=O
- NADPH (MNXM738702; chebi:57783), C21H26N7O17P3, charge -4, SMILES NC(=O)C1=CN([C@@H]2O[C@H](COP(=O)([O-])OP(=O)([O-])OC[C@H]3O[C@@H](N4C=NC5=C4N=CN=C5N)[C@H](OP(=O)([O-])[O-])[C@@H]3O)[C@@H](O)[C@H]2O)C=CC1
EC numbers: 1.14.13.21 (Transferred entry: 1.14.14.82)

The same reaction in each source database:
- ModelSEED rxn31368 (cytochrome P450 75A5 / flavonoid 3'-monooxygenase / flavonoid 3'-hydroxylase (F3'H) (F3'5'H) (TT7); R_R02442_c): NADPH + O2 + Naringenin = H2O + NADP + Eriodictyol
